GluK5
Class: ligand-gated ion channel
Family: Ionotropic glutamate receptors
Genes: human GRIK5; mouse Grik5; rat Grik5

Ligands:
SYM2081 (agonist, full agonist, non-selective; human)
[3H]SYM2081 (agonist, full agonist, non-selective; human)
[3H]kainate (agonist, full agonist, non-selective; human)
domoic acid (agonist, full agonist, non-selective; human)
dysiherbaine (agonist, full agonist, non-selective; human)
kainate (agonist, full agonist, non-selective; human)